Curated chemical-gene interactions, Comparative Toxicogenomics Database (part 5 of 19)
Organism: Rattus norvegicus

- [the compound Chloride results in increased abundance of the compound] which results in increased expression of FAM168A mRNA (PMID 39012411)
- [the compound Chloride results in increased abundance of the compound] which results in decreased expression of FAM216A mRNA (PMID 39012411)
- [the compound Chloride results in increased abundance of the compound] which results in increased expression of FAM49B mRNA (PMID 39012411)
- [the compound Chloride results in increased abundance of the compound] which results in decreased expression of FAM65A mRNA (PMID 39012411)
- [the compound Chloride results in increased abundance of the compound] which results in decreased expression of FANCL mRNA (PMID 39012411)
- [the compound Chloride results in increased abundance of the compound] which results in decreased expression of FAR1 mRNA (PMID 39012411)
- [the compound Chloride results in increased abundance of the compound] which results in increased expression of FAS protein (PMID 38712533)
- the compound promotes the reaction [Palmitic Acid results in increased expression of FASN protein] (PMID 39142430)
- [the compound Chloride results in increased abundance of the compound] which results in decreased expression of FAXC mRNA (PMID 39012411)
- [the compound Chloride results in increased abundance of the compound] which results in decreased expression of FBXO27 mRNA (PMID 39012411)
- [the compound Chloride results in increased abundance of the compound] which results in increased expression of FBXO39 mRNA (PMID 39012411)
- [the compound Chloride results in increased abundance of the compound] which results in increased expression of FCGRT mRNA (PMID 39012411)
- [the compound Chloride results in increased abundance of the compound] which results in decreased expression of FEM1B mRNA (PMID 39012411)
- [the compound Chloride results in increased abundance of the compound] which results in increased expression of FERMT3 mRNA (PMID 39012411)
- [the compound Chloride results in increased abundance of the compound] which results in decreased expression of FFAR1 mRNA (PMID 39012411)
- [the compound Chloride results in increased abundance of the compound] which results in increased expression of FGF21 mRNA (PMID 39012411)
- [the compound Chloride results in increased abundance of the compound] which results in decreased expression of FHL1 mRNA (PMID 39012411)
- [the compound Chloride results in increased abundance of the compound] which results in decreased expression of FHL5 mRNA (PMID 39012411)
- [the compound Chloride results in increased abundance of the compound] which results in decreased expression of FKBP14 mRNA (PMID 39012411)
- [the compound Chloride results in increased abundance of the compound] which results in decreased expression of FKBP7 mRNA (PMID 39012411)
- myricetin inhibits the reaction [[Streptozocin co-treated with the compound] results in increased expression of FN1 protein] (PMID 25240712)
- [Streptozocin co-treated with the compound] results in increased expression of FN1 protein (PMID 25240712)
- [Cycloheximide co-treated with the compound] results in increased expression of FOS mRNA (PMID 1696944)
- Dactinomycin inhibits the reaction [[Cycloheximide co-treated with the compound] results in increased expression of FOS mRNA] (PMID 1696944)
- [the compound Chloride results in increased abundance of the compound] which results in increased expression of FOSL1 mRNA (PMID 39012411)
- agomelatine inhibits the reaction [[the compound Chloride results in increased abundance of the compound] which results in decreased expression of FOXO3 mRNA] (PMID 37819390)
- [the compound Chloride results in increased abundance of the compound] which results in decreased expression of FOXO3 mRNA (PMID 37819390)
- [the compound Chloride results in increased abundance of the compound] which results in increased expression of FOXRED2 mRNA (PMID 39012411)
- [the compound Chloride results in increased abundance of the compound] which results in increased expression of FREM2 mRNA (PMID 39012411)
- [the compound Chloride results in increased abundance of the compound] which results in decreased expression of FSHB protein (PMID 29527696)
- [the compound Chloride results in increased abundance of the compound] which results in increased expression of FSHB protein (PMID 32781062)
- diallyl disulfide inhibits the reaction [the compound results in decreased expression of FSHB protein] (PMID 39536426)
- Lithium inhibits the reaction [the compound results in decreased expression of FSHB protein] (PMID 20455018)
- Pectins inhibits the reaction [the compound results in increased expression of FSHB protein] (PMID 23193971)
- royal jelly inhibits the reaction [[the compound Chloride results in increased abundance of the compound] which results in decreased expression of FSHB protein] (PMID 29527696)
- wogonin inhibits the reaction [[the compound Chloride results in increased abundance of the compound] which results in increased expression of FSHB protein] (PMID 32781062)
- [the compound Chloride results in increased abundance of the compound] which results in decreased expression of FSHR mRNA (PMID 26935153, 29527696)
- Grape Seed Extract inhibits the reaction [[the compound Chloride results in increased abundance of the compound] which results in decreased expression of FSHR mRNA] (PMID 26935153)
- royal jelly inhibits the reaction [[the compound Chloride results in increased abundance of the compound] which results in decreased expression of FSHR mRNA] (PMID 29527696)
- [the compound Chloride results in increased abundance of the compound] which results in increased expression of FTCD mRNA (PMID 39012411)
- [the compound Chloride results in increased abundance of the compound] which results in decreased expression of FTH1 mRNA (PMID 34558789)
- MIR34A mRNA affects the reaction [[the compound Chloride results in increased abundance of the compound] which results in decreased expression of FTH1 mRNA] (PMID 34558789)
- the compound promotes the reaction [Dietary Fats results in decreased expression of FUNDC1 protein] (PMID 39142430)
- the compound promotes the reaction [Palmitic Acid results in decreased expression of FUNDC1 protein] (PMID 39142430)
- [the compound Chloride results in increased abundance of the compound] which results in decreased activity of G6PD protein (PMID 26089033)
- [the compound co-treated with astaxanthine] results in decreased activity of G6PD protein (PMID 29975440)
- diallyl tetrasulfide inhibits the reaction [the compound results in decreased activity of G6PD protein] (PMID 17698948)
- diallyl tetrasulfide inhibits the reaction [the compound results in decreased expression of G6PD] (PMID 17125799)
- Grape Seed Proanthocyanidins inhibits the reaction [[the compound Chloride results in increased abundance of the compound] which results in decreased activity of G6PD protein] (PMID 26089033)
- myricetin inhibits the reaction [[Streptozocin co-treated with the compound] results in decreased activity of G6PD protein] (PMID 24923654)
- Quercetin inhibits the reaction [the compound results in decreased expression of G6PD protein] (PMID 19615871)
- [Streptozocin co-treated with the compound] results in decreased activity of G6PD protein (PMID 24923654)
- [the compound Chloride results in increased abundance of the compound] which results in increased expression of GABBR2 mRNA (PMID 39012411)
- [the compound Chloride results in increased abundance of the compound] which results in increased expression of GALC mRNA (PMID 39012411)
- [the compound Chloride results in increased abundance of the compound] which results in decreased expression of GALNT13 mRNA (PMID 39012411)
- [the compound Chloride results in increased abundance of the compound] which results in decreased expression of GALNT3 mRNA (PMID 39012411)
- [the compound Chloride results in increased abundance of the compound] which results in decreased expression of GATA3 mRNA (PMID 39012411)
- [the compound Chloride results in increased abundance of the compound] which results in decreased expression of GATM mRNA (PMID 39012411)
- [the compound Chloride results in increased abundance of the compound] which results in increased expression of GATSL2 mRNA (PMID 39012411)
- [the compound Chloride results in increased abundance of the compound] which results in increased expression of GC mRNA (PMID 37244046)
- [the compound Chloride results in increased abundance of the compound] which results in increased expression of GC protein (PMID 37244046)
- Calcium Carbonate promotes the reaction [Cholecalciferol inhibits the reaction [[the compound Chloride results in increased abundance of the compound] which results in increased expression of GC mRNA]] (PMID 37244046)
- Calcium Carbonate promotes the reaction [Cholecalciferol inhibits the reaction [[the compound Chloride results in increased abundance of the compound] which results in increased expression of GC protein]] (PMID 37244046)
- Cholecalciferol inhibits the reaction [[the compound Chloride results in increased abundance of the compound] which results in increased expression of GC mRNA] (PMID 37244046)
- Cholecalciferol inhibits the reaction [[the compound Chloride results in increased abundance of the compound] which results in increased expression of GC protein] (PMID 37244046)
- [the compound Chloride results in increased abundance of the compound] which results in increased expression of GCGR mRNA (PMID 39012411)
- agomelatine inhibits the reaction [[the compound Chloride results in increased abundance of the compound] which results in decreased expression of GCLC mRNA] (PMID 37819390)
- [the compound Chloride results in increased abundance of the compound] which results in decreased expression of GCLC mRNA (PMID 37819390)
- [the compound Chloride results in increased abundance of the compound] which results in increased expression of GCLC mRNA (PMID 30696534)
- [the compound Chloride results in increased abundance of the compound] which results in increased expression of GCLM mRNA (PMID 39012411)
- [the compound Chloride results in increased abundance of the compound] which results in increased expression of GDAP1L1 mRNA (PMID 39012411)
- [the compound Chloride results in increased abundance of the compound] which results in increased expression of GDF1 mRNA (PMID 39012411)
- [the compound Chloride results in increased abundance of the compound] which results in increased expression of GDF9 mRNA (PMID 39012411)
- carvacrol inhibits the reaction [the compound results in increased expression of GFAP protein] (PMID 35316447)
- [the compound Chloride results in increased abundance of the compound] which results in decreased expression of GFRA3 mRNA (PMID 39012411)
- [the compound Chloride results in increased abundance of the compound] which results in decreased expression of GGPS1 mRNA (PMID 39012411)
- [the compound Chloride results in increased abundance of the compound] which results in increased activity of GGT1 protein (PMID 26089033)
- Grape Seed Proanthocyanidins inhibits the reaction [[the compound Chloride results in increased abundance of the compound] which results in increased activity of GGT1 protein] (PMID 26089033)
- kutkin inhibits the reaction [the compound results in increased activity of GGT1 protein] (PMID 17165624)
- Pectins inhibits the reaction [the compound results in increased expression of GGT1 protein] (PMID 23193971)
- [Zinc co-treated with Copper co-treated with Manganese co-treated with Potassium Dichromate co-treated with Nickel co-treated with the compound co-treated with Lead co-treated with Mercury] affects the expression of GGT1 protein (PMID 30090589)
- Thioctic Acid inhibits the reaction [the compound affects the localization of GJA1 protein] (PMID 26165643)
- Thioctic Acid inhibits the reaction [the compound results in decreased expression of GJA1 mRNA] (PMID 26165643)
- [the compound Chloride results in increased abundance of the compound] which results in increased expression of GKN1 mRNA (PMID 39012411)
- [the compound Chloride results in increased abundance of the compound] which results in increased expression of GLI1 mRNA (PMID 39012411)
- [the compound Chloride results in increased abundance of the compound] which results in decreased expression of GLIS2 mRNA (PMID 39012411)
- [the compound Chloride results in increased abundance of the compound] which results in increased expression of GLOD5 mRNA (PMID 39012411)
- [the compound Chloride results in increased abundance of the compound] which results in decreased expression of GLS mRNA (PMID 39012411)
- [the compound Chloride results in increased abundance of the compound] which results in increased expression of GLYAT mRNA (PMID 39012411)
- [the compound Chloride results in increased abundance of the compound] which results in increased expression of GLYATL2 mRNA (PMID 39012411)
- [the compound Chloride results in increased abundance of the compound] which results in decreased expression of GMDS mRNA (PMID 39012411)
- [the compound Chloride results in increased abundance of the compound] which results in decreased expression of GMPPA mRNA (PMID 39012411)
- [the compound Chloride results in increased abundance of the compound] which results in increased expression of GMPR mRNA (PMID 39012411)
- [the compound Chloride results in increased abundance of the compound] which results in increased expression of GNAT1 mRNA (PMID 39012411)
- [the compound Chloride results in increased abundance of the compound] which results in decreased expression of GNG5 mRNA (PMID 39012411)
- [the compound Chloride results in increased abundance of the compound] which results in increased expression of GNMT mRNA (PMID 39012411)
- [the compound Chloride results in increased abundance of the compound] which results in decreased expression of GNRH1 mRNA (PMID 39012411)
- [the compound Chloride results in increased abundance of the compound] which results in increased expression of GORAB mRNA (PMID 39012411)
- Magnesium inhibits the reaction [the compound results in increased expression of GOT1 protein] (PMID 38759447)
- [Vitamin D co-treated with Magnesium] inhibits the reaction [the compound results in increased expression of GOT1 protein] (PMID 38759447)
- [the compound Chloride results in increased abundance of the compound] which results in decreased expression of GP1BB mRNA (PMID 39012411)
- [cadmium acetate results in increased abundance of the compound] which results in decreased expression of GPI mRNA (PMID 33404196)
- puerarin inhibits the reaction [[cadmium acetate results in increased abundance of the compound] which results in decreased expression of GPI mRNA] (PMID 33404196)
- [the compound Chloride results in increased abundance of the compound] which results in decreased expression of GPR146 mRNA (PMID 39012411)
- [the compound Chloride results in increased abundance of the compound] which results in decreased expression of GPR149 mRNA (PMID 39012411)
- [the compound Chloride results in increased abundance of the compound] which results in decreased expression of GPR176 mRNA (PMID 39012411)
- [the compound Chloride results in increased abundance of the compound] which results in increased expression of GPR61 mRNA (PMID 39012411)
- [the compound Chloride results in increased abundance of the compound] which results in decreased expression of GPRC5C mRNA (PMID 39012411)
- [the compound Chloride results in increased abundance of the compound] which results in increased activity of GPT protein (PMID 26089033, 31390532, 31639282)
- the compound promotes the reaction [Dietary Fats results in increased activity of GPT protein] (PMID 39142430)
- Chlorogenic Acid inhibits the reaction [[the compound Chloride results in increased abundance of the compound] which results in increased activity of GPT protein] (PMID 31390532)
- dendropanoxide inhibits the reaction [[the compound Chloride results in increased abundance of the compound] which results in increased activity of GPT protein] (PMID 36718047)
- Fatty Acids, Omega-3 inhibits the reaction [[[nickel chloride results in increased abundance of Nickel] co-treated with [the compound Chloride results in increased abundance of the compound]] results in increased activity of GPT protein] (PMID 31639282)
- Gallic Acid inhibits the reaction [the compound results in increased expression of GPT protein] (PMID 37886005)
- Grape Seed Proanthocyanidins inhibits the reaction [[the compound Chloride results in increased abundance of the compound] which results in increased activity of GPT protein] (PMID 26089033)
- kutkin inhibits the reaction [the compound results in increased activity of GPT protein] (PMID 17165624)
- [Lead co-treated with the compound co-treated with Mercury co-treated with Arsenic] results in increased expression of GPT protein (PMID 37676925)
- Magnesium inhibits the reaction [the compound results in increased expression of GPT protein] (PMID 38759447)
- morin inhibits the reaction [the compound results in increased activity of GPT protein] (PMID 38238535)
- Nebivolol inhibits the reaction [the compound results in increased expression of GPT protein] (PMID 29408764)
- [[nickel chloride results in increased abundance of Nickel] co-treated with [the compound Chloride results in increased abundance of the compound]] results in increased activity of GPT protein (PMID 31639282)
- Quercetin inhibits the reaction [the compound results in increased activity of GPT protein] (PMID 35714484)
- [Selenium co-treated with Zinc] inhibits the reaction [[Lead co-treated with the compound co-treated with Mercury co-treated with Arsenic] results in increased expression of GPT protein] (PMID 37676925)
- Selenium inhibits the reaction [[Lead co-treated with the compound co-treated with Mercury co-treated with Arsenic] results in increased expression of GPT protein] (PMID 37676925)
- Silymarin inhibits the reaction [[the compound Chloride results in increased abundance of the compound] which results in increased activity of GPT protein] (PMID 36718047)
- [Vitamin D co-treated with Magnesium] inhibits the reaction [the compound results in increased expression of GPT protein] (PMID 38759447)
- Vitamin D inhibits the reaction [the compound results in increased expression of GPT protein] (PMID 38759447)
- Zinc inhibits the reaction [[Lead co-treated with the compound co-treated with Mercury co-treated with Arsenic] results in increased expression of GPT protein] (PMID 37676925)
- [the compound Chloride results in increased abundance of the compound] which results in decreased expression of GPX3 protein (PMID 36868496)
- Triiodothyronine inhibits the reaction [[the compound Chloride results in increased abundance of the compound] which results in decreased expression of GPX3 protein] (PMID 36868496)
- [the compound Chloride results in increased abundance of the compound] which results in decreased expression of GPX4 mRNA (PMID 34558789)
- Deferoxamine inhibits the reaction [the compound results in decreased expression of GPX4 protein] (PMID 39025289)
- ferrostatin-1 inhibits the reaction [the compound results in decreased expression of GPX4 protein] (PMID 39025289)
- MIR34A mRNA affects the reaction [[the compound Chloride results in increased abundance of the compound] which results in decreased expression of GPX4 mRNA] (PMID 34558789)
- MitoTEMPO inhibits the reaction [the compound results in decreased expression of GPX4 protein] (PMID 39025289)
- zinc protoporphyrin inhibits the reaction [the compound results in decreased expression of GPX4 protein] (PMID 39025289)
- [the compound Chloride results in increased abundance of the compound] which results in decreased expression of GPX8 mRNA (PMID 39012411)
- [the compound Chloride results in increased abundance of the compound] which results in increased expression of GRAMD1C mRNA (PMID 39012411)
- [the compound Chloride results in increased abundance of the compound] which results in decreased expression of GRB2 mRNA (PMID 39012411)
- [the compound Chloride results in increased abundance of the compound] which results in increased expression of GRIA3 mRNA (PMID 39012411)
- [the compound Chloride results in increased abundance of the compound] which results in increased expression of GRIK1 mRNA (PMID 39012411)
- [the compound Chloride results in increased abundance of the compound] which results in increased expression of GRIN2C mRNA (PMID 39012411)
- [the compound Chloride results in increased abundance of the compound] which results in increased expression of GRXCR1 mRNA (PMID 39012411)
- icariin inhibits the reaction [the compound results in increased expression of GSDMD mRNA] (PMID 39197519)
- [the compound Chloride results in increased abundance of the compound] which results in increased expression of GSG1 mRNA (PMID 39012411)
- [the compound co-treated with rottlerin] results in decreased expression of GSK3A protein (PMID 27658547)
- GSK3A protein affects the reaction [the compound results in increased cleavage of PARP1 protein] (PMID 27658547)
- GSK3A protein affects the susceptibility to the compound (PMID 27658547)
- Lithium Chloride promotes the reaction [the compound results in increased phosphorylation of GSK3A protein] (PMID 27658547)
- SB 216763 promotes the reaction [the compound results in increased phosphorylation of GSK3A protein] (PMID 27658547)
- Acetylcysteine inhibits the reaction [the compound results in increased phosphorylation of GSK3B protein] (PMID 27658547)
- [the compound Chloride results in increased abundance of the compound] which results in decreased phosphorylation of GSK3B protein (PMID 36868496)
- [the compound co-treated with rottlerin] results in decreased expression of GSK3B protein (PMID 27658547)
- GSK3B protein affects the reaction [the compound results in increased cleavage of PARP1 protein] (PMID 27658547)
- GSK3B protein affects the reaction [the compound results in increased expression of HMOX1 protein] (PMID 27658547)
- GSK3B protein affects the susceptibility to the compound (PMID 27658547)
- Lithium Chloride promotes the reaction [the compound results in increased phosphorylation of GSK3B protein] (PMID 27658547)
- rottlerin inhibits the reaction [the compound results in increased phosphorylation of GSK3B protein] (PMID 27658547)
- Triiodothyronine inhibits the reaction [[the compound Chloride results in increased abundance of the compound] which results in decreased phosphorylation of GSK3B protein] (PMID 36868496)
- [Arsenic co-treated with the compound co-treated with Lead co-treated with Mercury co-treated with Chromium co-treated with Nickel co-treated with Manganese co-treated with Iron] results in decreased activity of GSR protein (PMID 17176674)
- astaxanthine inhibits the reaction [the compound results in decreased activity of GSR protein] (PMID 29975440)
- [the compound Chloride results in increased abundance of the compound] which results in decreased activity of GSR protein (PMID 26089033, 35384154)
- diallyl tetrasulfide inhibits the reaction [the compound results in decreased activity of GSR protein] (PMID 17698948)
- diallyl tetrasulfide inhibits the reaction [the compound results in decreased expression of GSR] (PMID 17125799)
- galangin inhibits the reaction [[the compound Chloride results in increased abundance of the compound] which results in decreased activity of GSR protein] (PMID 35384154)
- Grape Seed Proanthocyanidins inhibits the reaction [[the compound Chloride results in increased abundance of the compound] which results in decreased activity of GSR protein] (PMID 26089033)
- pinostrobin inhibits the reaction [the compound results in decreased activity of GSR protein] (PMID 37342552)
- Quercetin inhibits the reaction [the compound results in decreased activity of GSR protein] (PMID 16962696, 23543441, 24952260)
- Quercetin inhibits the reaction [the compound results in decreased expression of GSR protein] (PMID 19615871)
- Vitamin E inhibits the reaction [the compound results in increased activity of GSR protein] (PMID 14535831)
- [the compound Chloride results in increased abundance of the compound] which results in increased expression of GSTA2 mRNA (PMID 39012411)
- [the compound Chloride results in increased abundance of the compound] which results in decreased expression of GSTA4 mRNA (PMID 26935153)
- Grape Seed Extract inhibits the reaction [[the compound Chloride results in increased abundance of the compound] which results in decreased expression of GSTA4 mRNA] (PMID 26935153)
- [the compound Chloride results in increased abundance of the compound] which results in increased expression of GSTP1 mRNA (PMID 29298499, 30696534)
- [the compound Chloride results in increased abundance of the compound] which results in increased expression of GTF2IRD2 mRNA (PMID 39012411)
- [the compound Chloride results in increased abundance of the compound] which results in increased expression of GUCA1A mRNA (PMID 39012411)
- [the compound Chloride results in increased abundance of the compound] which results in increased expression of GUCA2A mRNA (PMID 39012411)
- [the compound Chloride results in increased abundance of the compound] which results in decreased expression of GXYLT1 mRNA (PMID 39012411)
- Acetylcysteine inhibits the reaction [[the compound Chloride results in increased abundance of the compound] which results in increased phosphorylation of H2AX protein] (PMID 33031904)
- [the compound Chloride results in increased abundance of the compound] which results in increased phosphorylation of H2AX protein (PMID 33031904)
- [the compound Chloride results in increased abundance of the compound] which results in decreased expression of HACL1 mRNA (PMID 39012411)
- [the compound Chloride results in increased abundance of the compound] which results in decreased expression of HADHA mRNA (PMID 39012411)
- [the compound Chloride results in increased abundance of the compound] which results in increased expression of HAO2 mRNA (PMID 39012411)
- [the compound Chloride results in increased abundance of the compound] which results in decreased expression of HAPLN2 mRNA (PMID 39012411)
- bergenin inhibits the reaction [the compound results in increased expression of HAVCR1 protein] (PMID 37949422)
- [the compound Chloride results in increased abundance of the compound] which results in increased expression of HAVCR1 mRNA (PMID 37244046)
- [the compound Chloride results in increased abundance of the compound] which results in increased expression of HAVCR1 protein (PMID 35384154, 37244046)
- Calcium Carbonate promotes the reaction [Cholecalciferol inhibits the reaction [[the compound Chloride results in increased abundance of the compound] which results in increased expression of HAVCR1 mRNA]] (PMID 37244046)
- Calcium Carbonate promotes the reaction [Cholecalciferol inhibits the reaction [[the compound Chloride results in increased abundance of the compound] which results in increased expression of HAVCR1 protein]] (PMID 37244046)
- Cholecalciferol inhibits the reaction [[the compound Chloride results in increased abundance of the compound] which results in increased expression of HAVCR1 mRNA] (PMID 37244046)
- Cholecalciferol inhibits the reaction [[the compound Chloride results in increased abundance of the compound] which results in increased expression of HAVCR1 protein] (PMID 37244046)
- Deferoxamine inhibits the reaction [the compound results in increased expression of HAVCR1 protein] (PMID 39025289)
- ferrostatin-1 inhibits the reaction [the compound results in increased expression of HAVCR1 protein] (PMID 39025289)
- galangin inhibits the reaction [[the compound Chloride results in increased abundance of the compound] which results in increased expression of HAVCR1 protein] (PMID 35384154)
- icariin inhibits the reaction [the compound results in increased expression of HAVCR1 protein] (PMID 39197519)
- Losartan inhibits the reaction [the compound results in increased expression of HAVCR1] (PMID 24093454)
- pinostrobin inhibits the reaction [the compound results in increased expression of HAVCR1 protein] (PMID 37342552)
- zinc protoporphyrin inhibits the reaction [the compound results in increased expression of HAVCR1 protein] (PMID 39025289)
- [the compound Chloride results in increased abundance of the compound] which results in decreased expression of HDAC2 mRNA (PMID 39012411)
- [the compound Chloride results in increased abundance of the compound] which results in decreased expression of HDC mRNA (PMID 29527696)
- royal jelly inhibits the reaction [[the compound Chloride results in increased abundance of the compound] which results in decreased expression of HDC mRNA] (PMID 29527696)
- [the compound Chloride results in increased abundance of the compound] which results in increased expression of HDGFL1 mRNA (PMID 39012411)
- [the compound Chloride results in increased abundance of the compound] which results in increased expression of HECTD2 mRNA (PMID 39012411)
- [the compound Chloride results in increased abundance of the compound] which results in decreased expression of HERPUD1 mRNA (PMID 39012411)
- [the compound Chloride results in increased abundance of the compound] which results in increased expression of HGD mRNA (PMID 39012411)

Compound: Cadmium (MeSH D002104)
